Reaction catalysed:
- lathosterol + NADP(+) = 5alpha-cholesta-7,24-dien-3beta-ol + NADPH + H(+)
Rhea reactions: lathosterol + NADP(+) = 5alpha-cholesta-7,24-dien-3beta-ol + NADPH + H(+) (RHEA:13685); cholesterol + NADP(+) = desmosterol + NADPH + H(+) (RHEA:36391); 7-dehydrocholesterol + NADP(+) = 7-dehydrodesmosterol + NADPH + H(+) (RHEA:36395); 5alpha-cholest-8-en-3beta-ol + NADP(+) = zymosterol + NADPH + H(+) (RHEA:36399)
Cofactors recorded on its proteins: FAD (5)
Pathways recorded on its proteins:
- Steroid biosynthesis; cholesterol biosynthesis (5)

Swiss-Prot proteins (7 in 7 organisms):
- Arabidopsis thaliana (Mouse-ear cress): DIM (Q39085)
- Caenorhabditis elegans: dhcr-24 (O17397)
- Homo sapiens (Human): DHCR24 (Q15392)
- Macaca fascicularis (Crab-eating macaque) (Cynomolgus monkey): DHCR24 (Q60HC5)
- Mus musculus (Mouse): Dhcr24 (Q8VCH6)
- Pisum sativum (Garden pea) (Lathyrus oleraceus): DIM (P93472)
- Rattus norvegicus (Rat): Dhcr24 (Q5BQE6)

This is EC 1.3.1.72, Delta(24)-sterol reductase.
Other names: lanosterol Delta(24)-reductase
Class: Oxidoreductases (EC 1.-.-.-) > Acting on the CH-CH group of donors (EC 1.3.-.-) > With NAD(+) or NADP(+) as acceptor (EC 1.3.1.-)
Comments:
- Acts on a range of steroids with a 24(25)-double bond, including lanosterol, desmosterol and zymosterol.
